[histone H3]-lysine(4) N-trimethyltransferase
Rhea reaction RHEA:60260

Enzyme classification: EC 2.1.1.354, [histone H3]-lysine(4) N-trimethyltransferase
Equation: L-lysyl(4)-[histone H3] + 3 S-adenosyl-L-methionine = N(6),N(6),N(6)-trimethyl-L-lysyl(4)-[histone H3] + 3 S-adenosyl-L-homocysteine + 3 H(+)
Left side:
- L-lysyl(4)-[histone H3]: GENERIC:15547; reactive part L-lysine residue (CHEBI:29969)
- 3 x S-adenosyl-L-methionine [S-adenosyl-L-methionine zwitterion]: CHEBI:59789; formula C15H23N6O5S, charge 1; SMILES C[S+](CC[C@H]([NH3+])C(=O)[O-])C[C@H]1O[C@@H](n2cnc3c(N)ncnc32)[C@H](O)[C@@H]1O
Right side:
- N(6),N(6),N(6)-trimethyl-L-lysyl(4)-[histone H3]: GENERIC:15537; reactive part N(6),N(6),N(6)-trimethyl-L-lysine residue (CHEBI:61961, position 4)
- 3 x S-adenosyl-L-homocysteine [S-adenosyl-L-homocysteine zwitterion]: CHEBI:57856; formula C14H20N6O5S, charge 0; SMILES Nc1ncnc2c1ncn2[C@@H]1O[C@H](CSCC[C@H]([NH3+])C(=O)[O-])[C@@H](O)[C@H]1O
- 3 x H(+) [hydron]: CHEBI:15378; formula H, charge 1; SMILES [H+]
Reaction SMILES (left to right): *N[C@@H](CCCC[NH3+])C(*)=O.C[S+](CC[C@H]([NH3+])C(=O)[O-])C[C@H]1O[C@@H](N2C=NC3=C2N=CN=C3N)[C@H](O)[C@@H]1O.C[S+](CC[C@H]([NH3+])C(=O)[O-])C[C@H]1O[C@@H](N2C=NC3=C2N=CN=C3N)[C@H](O)[C@@H]1O.C[S+](CC[C@H]([NH3+])C(=O)[O-])C[C@H]1O[C@@H](N2C=NC3=C2N=CN=C3N)[C@H](O)[C@@H]1O>>*N[C@@H](CCCC[N+](C)(C)C)C(*)=O.NC1=NC=NC2=C1N=CN2[C@@H]1O[C@H](CSCC[C@H]([NH3+])C(=O)[O-])[C@@H](O)[C@H]1O.NC1=NC=NC2=C1N=CN2[C@@H]1O[C@H](CSCC[C@H]([NH3+])C(=O)[O-])[C@@H](O)[C@H]1O.NC1=NC=NC2=C1N=CN2[C@@H]1O[C@H](CSCC[C@H]([NH3+])C(=O)[O-])[C@@H](O)[C@H]1O.[H+].[H+].[H+]
Status: approved, chemically balanced.
Gene Ontology function: GO:0140999 histone H3K4 trimethyltransferase activity
Cross-references: MetaCyc RXN-20616
Comment: Multi-step reaction: RHEA:60264 + RHEA:60268 + RHEA:60272
Specific form of: L-lysyl-[protein] + 3 S-adenosyl-L-methionine = N(6),N(6),N(6)-trimethyl-L-lysyl-[protein] + 3 S-adenosyl-L-homocysteine + 3 H(+) (RHEA:54192)

Enzymes curated in Swiss-Prot (49 proteins, 31 organisms):
- Arabidopsis thaliana (Mouse-ear cress): ATXR7, Histone-lysine N-methyltransferase ATXR7 (F4K1J4; curator inference; PMID:19855050); ATXR3, Histone-lysine N-methyltransferase ATXR3 (O23372; experimental; PMID:20937886); ASHH1, Histone-lysine N-methyltransferase ASHH1 (Q84WW6; curator inference); ATX1, Histone H3-lysine(4) N-trimethyltransferase ATX1 (Q9C5X4; physiological direction left-to-right; experimental; PMID:12699618, PMID:17965588, PMID:18375658)
- Danio rerio (Zebrafish) (Brachydanio rerio): setd1ba, Histone-lysine N-methyltransferase SETD1B-A (Q1LY77; by similarity); smyd2a, N-lysine methyltransferase SMYD2-A (Q5BJI7; by similarity); smyd2b, N-lysine methyltransferase SMYD2-B (Q5RGL7; experimental; PMID:16477022); prdm9, Histone-lysine N-methyltransferase PRDM9 (Q6P2A1; physiological direction left-to-right; by similarity)
- Drosophila melanogaster (Fruit fly): Set1, Histone-lysine N-methyltransferase SETD1 (Q5LJZ2; by similarity); trr, Histone-lysine N-methyltransferase trr (Q8IRW8; experimental; PMID:14603321); ash1, Histone-lysine N-methyltransferase ash1 (Q9VW15; experimental; PMID:13679578)
- Homo sapiens (Human): SMYD1, Histone-lysine N-methyltransferase SMYD1 (Q8NB12; by similarity); SMYD3, Histone-lysine N-methyltransferase SMYD3 (Q9H7B4; experimental; PMID:15235609, PMID:22419068); PRDM9, Histone-lysine N-methyltransferase PRDM9 (Q9NQV7; physiological direction left-to-right; experimental; PMID:24095733, PMID:24634223, PMID:26833727, PMID:27129774); SMYD2, N-lysine methyltransferase SMYD2 (Q9NRG4; experimental; PMID:18065756, PMID:21782458, PMID:21880715)
- Mus musculus (Mouse): Smyd1, Histone-lysine N-methyltransferase Smyd1 (P97443; experimental; PMID:20943667); Smyd2, N-lysine methyltransferase SMYD2 (Q8R5A0; by similarity); Prdm9, Histone-lysine N-methyltransferase PRDM9 (Q96EQ9; physiological direction left-to-right; experimental; PMID:16292313, PMID:24095733, PMID:24785241, PMID:27362481); Smyd3, Histone-lysine N-methyltransferase SMYD3 (Q9CWR2; by similarity)
- Saccharomyces cerevisiae (strain ATCC 204508 / S288c) (Baker's yeast): SET1, Histone-lysine N-methyltransferase, H3 lysine-4 specific (P38827; experimental; PMID:11805083, PMID:29071121)
- Schizosaccharomyces pombe (strain 972 / ATCC 24843) (Fission yeast): set1, Histone-lysine N-methyltransferase, H3 lysine-4 specific (Q9Y7R4; experimental; PMID:12589755)
- Aspergillus fumigatus (strain ATCC MYA-4609 / CBS 101355 / FGSC A1100 / Af293) (Neosartorya fumigata): set1, Histone-lysine N-methyltransferase, H3 lysine-4 specific (Q4WNH8; by similarity)
- Aspergillus nidulans (strain FGSC A4 / ATCC 38163 / CBS 112.46 / NRRL 194 / M139) (Emericella nidulans): set1, Histone-lysine N-methyltransferase, H3 lysine-4 specific (Q5B0Y5; by similarity)
- Aspergillus oryzae (strain ATCC 42149 / RIB 40) (Yellow koji mold): set1, Histone-lysine N-methyltransferase, H3 lysine-4 specific (Q2UMH3; by similarity)
- Bos taurus (Bovine): SMYD2, N-lysine methyltransferase SMYD2 (Q0P585; by similarity)
- Caenorhabditis elegans: set-2, Histone-lysine N-methyltransferase set-2 (Q18221; by similarity)
- Candida albicans (strain SC5314 / ATCC MYA-2876) (Yeast): SET1, Histone-lysine N-methyltransferase, H3 lysine-4 specific (Q5ABG1; by similarity)
- Candida glabrata (strain ATCC 2001 / BCRC 20586 / JCM 3761 / NBRC 0622 / NRRL Y-65 / CBS 138) (Yeast) (Nakaseomyces glabratus): SET1, Histone-lysine N-methyltransferase, H3 lysine-4 specific (Q6FKB1; by similarity)
- Chaetomium globosum (strain ATCC 6205 / CBS 148.51 / DSM 1962 / NBRC 6347 / NRRL 1970) (Soil fungus): SET1, Histone-lysine N-methyltransferase, H3 lysine-4 specific (Q2GWF3; by similarity)
- Coccidioides immitis (strain RS) (Valley fever fungus): SET1, Histone-lysine N-methyltransferase, H3 lysine-4 specific (Q1DR06; by similarity)
- Cryptococcus deneoformans (strain B-3501A) (Cryptococcus neoformans var. neoformans serotype D): SET1, Histone-lysine N-methyltransferase, H3 lysine-4 specific (P0CO27; by similarity)
- Cryptococcus deneoformans (strain JEC21 / ATCC MYA-565) (Cryptococcus neoformans var. neoformans serotype D): SET1, Histone-lysine N-methyltransferase, H3 lysine-4 specific (P0CO26; by similarity)
- Debaryomyces hansenii (strain ATCC 36239 / CBS 767 / BCRC 21394 / JCM 1990 / NBRC 0083 / IGC 2968) (Yeast) (Torulaspora hansenii): SET1, Histone-lysine N-methyltransferase, H3 lysine-4 specific (Q6BKL7; by similarity)
- Dictyostelium discoideum (Social amoeba): set1, Histone-lysine N-methyltransferase set1 (Q54HS3; by similarity)
- Eremothecium gossypii (strain ATCC 10895 / CBS 109.51 / FGSC 9923 / NRRL Y-1056) (Yeast) (Ashbya gossypii): SET1, Histone-lysine N-methyltransferase, H3 lysine-4 specific (Q75D88; by similarity)
- Gallus gallus (Chicken): SMYD2, N-lysine methyltransferase SMYD2 (E1C5V0; by similarity); SETD1B, Histone-lysine N-methyltransferase SETD1B (Q5F3P8; by similarity)
- Gibberella zeae (strain ATCC MYA-4620 / CBS 123657 / FGSC 9075 / NRRL 31084 / PH-1) (Wheat head blight fungus) (Fusarium graminearum): SET1, Histone-lysine N-methyltransferase, H3 lysine-4 specific (Q4I5R3; by similarity)
- Kluyveromyces lactis (strain ATCC 8585 / CBS 2359 / DSM 70799 / NBRC 1267 / NRRL Y-1140 / WM37) (Yeast) (Candida sphaerica): SET1, Histone-lysine N-methyltransferase, H3 lysine-4 specific (Q6CIT4; by similarity)
- Mycosarcoma maydis (Corn smut fungus) (Ustilago maydis): SET1, Histone-lysine N-methyltransferase, H3 lysine-4 specific (Q4PB36; by similarity)
- Neurospora crassa (strain ATCC 24698 / 74-OR23-1A / CBS 708.71 / DSM 1257 / FGSC 987): set-1, Histone-lysine N-methyltransferase, H3 lysine-4 specific (Q8X0S9; by similarity)
- Rattus norvegicus (Rat): Prdm9, Histone-lysine N-methyltransferase PRDM9 (P0C6Y7; physiological direction left-to-right; by similarity); Smyd2, N-lysine methyltransferase SMYD2 (Q7M6Z3; by similarity)
- Sus scrofa (Pig): SMYD2, N-lysine methyltransferase SMYD2 (C3RZA1; by similarity)
- Xenopus laevis (African clawed frog): setd1b, Histone-lysine N-methyltransferase SETD1B (Q66J90; by similarity); smyd2-b, N-lysine methyltransferase SMYD2-B (Q6GN68; by similarity); smyd2-a, N-lysine methyltransferase SMYD2-A (Q7ZXV5; by similarity)
- Xenopus tropicalis (Western clawed frog) (Silurana tropicalis): setd1b, Histone-lysine N-methyltransferase SETD1B (Q08D57; by similarity)
- Yarrowia lipolytica (strain CLIB 122 / E 150) (Yeast) (Candida lipolytica): SET1, Histone-lysine N-methyltransferase, H3 lysine-4 specific (Q6CEK8; by similarity)

Literature: PMID:15235609, PMID:12453419, PMID:27129774, PMID:12540855
